Relations of Homo sapiens SLC17A5 in Comparative Toxicogenomics Database, through Pathway Commons
Pathway Commons computed the links between genes from records about chemicals. Many just mean that two genes share a chemical or a treatment in the cited papers.

SLC17A5 has its expression controlled by NOG [PMID 27188386].
SLC17A5 is affected by (-)-epigallocatechin 3-gallate [PMID 22079256]; 17beta-estradiol [PMID 19167446]; 4,4'-sulfonyldiphenol [PMID 34186270]; 8-Br-cAMP [PMID 22079614]; Bisphenol B [PMID 34186270]; Delta(9)-tetrahydrocannabinol [PMID 29691375]; FR900359 [PMID 37730182]; N(alpha)-methyl-L-tryptophan [PMID 31054353]; Resveratrol [PMID 19167446]; T-2 toxin [PMID 31863870]; Vanadium [PMID 19000753]; Yessotoxin [PMID 30679557]; aristolochic acid A [PMID 33212167]; atrazine [PMID 22378314]; avobenzone [PMID 31016361]; benzene [PMID 19162166]; benzo[a]pyrene [PMID 30157460]; bisphenol A [PMID 34186270]; bisphenol F [PMID 34186270]; caffeine [PMID 35688186]; calcitriol [PMID 21592394]; carbamazepine [PMID 25979313]; cisplatin [PMID 21791302]; coumestrol [PMID 19167446]; cyclosporin A [PMID 27989131].
SLC17A5 is affected by dexamethasone [PMID 25047013]; diallyl trisulfide [PMID 34995734]; dorsomorphin [PMID 27188386]; entinostat [PMID 27188386]; formaldehyde [PMID 23649840]; methylmercury chloride [PMID 20864626, 28001369]; panobinostat [PMID 21791302]; perfluorohexanesulfonic acid [PMID 25812627]; perfluorononanoic acid [PMID 25812627]; potassium chromate [PMID 22079256]; sodium arsenite [PMID 20816728]; sunitinib [PMID 31533062]; testosterone [PMID 21592394]; torkinib [PMID 30679557]; trichostatin A [PMID 24935251]; valproic acid [PMID 17963808, 19101580, 23179753, 24935251, 25979313, 26272509 and 3 more].